# Latrophilin 2 splice variant baaaf (UniProt O97803, BMDBP02059)

Organism: Bos taurus
Type: enzyme
General function: Involved in G-protein coupled receptor activity

## Associated metabolites
Sucrose